UPF3B: innate immunity interactions
Curated in InnateDB. Organism: Homo sapiens.

- Complex of 5 interactors (physical association). anti bait coimmunoprecipitation, epithelial cell, cervical cancer cell line, PMID 19417104